MNXR203687: reaction in the MetaNetX namespace

Reaction: hnu (MNXM517) + folate (MNXM617) + O2 (MNXM735438) + H2O (WATER) = 2-amino-4-oxopteridine-6-carbaldehyde (MNXM723514) + H2O2 (MNXM732620) + N-(4-aminobenzoyl)-L-glutamate (MNXM7553)
Not balanced or not checked.
Compounds:
- hnu (MNXM517; chebi:30212)
- folate (MNXM617; chebi:62501), C19H17N7O6, charge -2, SMILES NC1=NC2=C(N=C(CNC3=CC=C(C(=O)N[C@@H](CCC(=O)[O-])C(=O)[O-])C=C3)C=N2)C(=O)N1
- O2 (MNXM735438; chebi:15379), O2, charge 0, SMILES O=O
- H2O (WATER; mnx:WATER), H2O, charge 0, SMILES [H]O[H]
- 2-amino-4-oxopteridine-6-carbaldehyde (MNXM723514; chebi:70981), C7H5N5O2, charge 0, SMILES NC1=NC2=NC=C(C=O)N=C2C(=O)N1
- H2O2 (MNXM732620; chebi:16240), H2O2, charge 0, SMILES [H]OO[H]
- N-(4-aminobenzoyl)-L-glutamate (MNXM7553; chebi:60903), C12H12N2O5, charge -2, SMILES NC1=CC=C(C(=O)N[C@@H](CCC(=O)[O-])C(=O)[O-])C=C1

The same reaction in each source database:
- Rhea 83195: folate + hnu + O2 + H2O = 2-amino-4-oxopteridine-6-carbaldehyde + N-(4-aminobenzoyl)-L-glutamate + H2O2
